Cst5 (MGI:MGI:1930004)
GO-CAM causal activity model. Organism: Mus musculus.

Annotated activities:
- Cst5 acts causally upstream of or within cell maturation (results in maturation of chondrocyte) [direct assay: PMID 13679380]
- Cst5 acts causally upstream of or within chondrocyte differentiation (results in acquisition of features of chondrocyte) [direct assay: PMID 13679380]
Other statements:
- Cst5 (located in cytosol (part of chondrocyte)) [direct assay: PMID 13679380]